Thermodynamics of the reactions of 1-phosphatidylinositol kinase (EC 2.7.1.67), NIST TECRDB

ATP(aq) + 1-phosphatidyl-1D-myo-inositol(aq) = ADP(aq) + 1-phosphatidyl-1D-myo-inositol 4-phosphate(aq)
  Belunis C.J.; Bae-Lee M.; Kelley M.J.; Carman G.M.; J. Biol. Chem.; 263 18897 (1988). Method: chromatography and radioactivity. Buffer: Tris maleate (0.050 mol dm-3).
  - K' 0.003, T 303.15 K, pH 8, rating B